MNXR178545: RXN2GG-5234.c

Reaction: CPD2GG-5266 = soyasapogenol E
Not balanced or not checked.
Compounds:
- CPD2GG-5266 (MNXM507085; seedM:cpd28853)
- soyasapogenol E (MNXM739135; seedM:cpd28843)
EC numbers: 1.14.-.-

The same reaction in each source database:
- ModelSEED rxn28825 (RXN2GG-5234.c): CPD2GG-5266 = soyasapogenol E
